Pathway figure: Degradation of Exogenous Fatty Acids in Escherichia coli
Paper: Degradation of Exogenous Fatty Acids in Escherichia coli. Viola Pavoncello, et al. Biomolecules. 2022 Aug;12(8):1019. PMC9329746, F1

Caption: The β-oxidation pathway of fatty acid degradation. Exogenous long-chain fatty acids are imported across the cell membranes via a transport/acyl-activation mechanism involving the outer membrane protein FadL and the inner membrane-bound acyl-CoA synthetase FadD (1). Upon activation, the fatty acyl-CoA enters the β-oxidation cycle. Four enzymatic reactions follow: a first oxidation by FadE, generating one FADH2 molecule (2, ACD), and three reactions carried out by the tri-functional complex FadBA: a hydration (3, ECH), a second oxidation generating a NADH molecule (4, HACD), and a final thiolytic cleavage (5, KACT), producing a molecule of acetyl-CoA. The acetyl-CoA is the substrate for key metabolic processes of the central metabolism. The enzymes of the β-oxidation cycle are shown in blue. Numbers correspond to the five reactions required for the activation and catabolism of FA. ACD = acyl-CoA dehydrogenase; ECH = enoyl-CoA hydratase; HACD = hydroxy-acyl-CoA dehydrogenase; KACT = ketoacyl-CoA thiolase.
